# Crp regulon

Organism: Bifidobacterium dentium Bd1
Source: RegPrecise 3
Regulator type: Transcription factor
Size: 4 genes in 3 operons
Method: comparative genomics reconstruction; positions are relative to the first gene's start codon

Regulated operons:
- ldh. Site: AAGTGTGGCGCAAATCACGTTT at -143 (score 5.5). Genes: ldh (BDP_1558): L-lactate dehydrogenase (EC 1.1.1.27).
- adh. Site: GATTGTGACTCAGGTCACAACG at -109 (score 5.9). Genes: adh (BDP_0426): Alcohol dehydrogenase (EC 1.1.1.1); Acetaldehyde dehydrogenase (EC 1.2.1.10).
- pflB-pflA. Site: ATATGTGAAATAAATCACTTTT at -126 (score 5.7). Genes: pflB (BDP_1376): Pyruvate formate-lyase (EC 2.3.1.54); pflA (BDP_1375): Pyruvate formate-lyase activating enzyme (EC 1.97.1.4).

Biological process: Tricarboxylic acid cycle; Energy metabolism
Regulator family: CRP
Regulator locus tag: BDP_1802
Regulog: Crp - Bifidobacteriaceae
